Measured equilibrium constants and enthalpies of enzyme-catalysed reactions
D-glutamate(aq) = 5-oxo-D-proline(aq) + H2O(l)
  Unkeless J.C.; Goldman P.; J. Biol. Chem.; 246 2354 (1971). Method: spectrophotometry. Buffer: 2-methylimidazole (0.15 mol dm-3) + HCl.
  - K' 24.3, T 293.4 K, pH 7.9, rating B
  - K' 30.3, T 310.9 K, pH 7.9, rating B
  - K' 27, T 302.3 K, pH 7.9, rating B
  - K' 26.8, T 303.2 K, pH 7.9, rating B
D-glutamate(aq) = 5-oxo-D-proline(aq) + H2O(l)
  Meister A.; Bukenberger M.W.; Strassburger M.; Biochem. Z.; 338 217 (1963). Method: chromatography and radioactivity. Buffer: Tris (0.17 mol dm-3) + HCl.
  - K' 16, T 310.15 K, pH 8.3, rating B

Thermodynamics of the reactions of D-glutamate cyclase (EC 4.2.1.48), NIST TECRDB.